Automatic matches of the figure's words to Mus musculus gene names (unchecked): Ccnb1, Cdk1, mn

Caption: Schematic representation of the putative mechanism of the regulation of MnSOD via Ser106 phosphorylation by mitochondrial CyclinB1/Cdk1 complex in mammalian cells under LDIR. CyclinB1 and Cdk1 translocates into the mitochondria upon radiation and phosphorylates MnSOD at Ser106. The phosphorylation of MnSOD enhances its tetrameric conformation, stability and enzymatic activity, resulting in decreased ROS levels and apoptosis. By this pathway, cells are able to sense a low level genotoxic stress and induce an adaptive radioprotection by Cdk1-mediated MnSOD activation.
Paper: CyclinB1/Cdk1 phosphorylates mitochondrial antioxidant MnSOD in cell adaptive response to radiation stress. Demet Candas, et al. J Mol Cell Biol. 2013 Jun;5(3):166-175. PMC3656610, F6
Pathway figure: Schematic representation of the putative mechanism of the regulation of MnSOD via Ser106 phosphorylation by mitochondrial CyclinB1/Cdk1 complex in mammalian cells under LDIR
